EC 4.2.1.131: carotenoid 1,2-hydratase (BRENDA)
Synonyms: acyclic carotene 1,2-hydratase, CrtC, CruF, RgCrtC, TrCrtC
KEGG pathways: Biosynthesis of secondary metabolites; Carotenoid biosynthesis
MetaCyc pathways: flexixanthin biosynthesis; lauryl-hydroxychlorobactene glucoside biosynthesis; myxol-2' fucoside biosynthesis; okenone biosynthesis; spheroidene and spheroidenone biosynthesis; spirilloxanthin and 2,2'-diketo-spirilloxanthin biosynthesis

Protein:
- Rubrivivax gelatinosus, Thiocapsa roseopersicina, Rhodobacter capsulatus, Deinococcus geothermalis, Deinococcus geothermalis DSM 11300, Deinococcus radiodurans, Deinococcus radiodurans R1 / ATCC 13939 / DSM 20539, Gemmatimonas aurantiaca, Rhodoplanes elegans, Rhodoplanes elegans AS130, Rhodoplanes pokkaliisoli, Rhodoplanes pokkaliisoli JA415, Rhodoplanes serenus, Rhodoplanes serenus TUT3530 [Hiseni 2011, Steiger 2003, Sun 2009, Takaichi 2010, Takaichi 2012]
- crtC (P95619); Rubrivivax gelatinosus [Hiseni 2016]
- crtC (Q7X3G5); Thiocapsa roseopersicina [Hiseni 2016]

Natural substrates and products:
- the organism contains rhodopin, and also 3,4-dihydroanhydrorhodovibrin, 3',4'-dihydrorhodovibrin, 1,1'-dihydroxylycopene, rhodovibrin, anhydrorhodovibrin, 3,4,3',4'-tetrahydrospirilloxanthin, spirilloxanthin, and low levels of lycopene. Composition of carotenoids in the genus Rhodoplanes, overview; Rhodoplanes pokkaliisoli, Rhodoplanes pokkaliisoli JA415 [Takaichi 2012]
- the organism contains rhodopin, anhydrorhodovibrin, rhodovibrin, anhydrorhodovibrin, spirilloxanthin, and low levels of lycopene. Composition of carotenoids in the genus Rhodoplanes, overview; Rhodoplanes elegans, Rhodoplanes elegans AS130 [Takaichi 2012]
- the organism contains rhodopin, anhydrorhodovibrin, rhodovibrin, spirilloxanthin, and low levels of lycopene. Composition of carotenoids in the genus Rhodoplanes, overview; Rhodoplanes serenus, Rhodoplanes serenus TUT3530 [Takaichi 2012]
- 2 lycopene + H2O -> 1-hydroxylycopene + 1,1'-dihydroxylycopene (cofactor-independent catalysis); Rubrivivax gelatinosus, Thiocapsa roseopersicina [Hiseni 2016]

Substrates and products:
- no substrate: 1-methoxylycopene; Rubrivivax gelatinosus [Steiger 2003]
- no substrate: 1-methoxylycopene. Enzyme is extremely poor in converting 1-hydroxy-carotenoids; Rhodobacter capsulatus [Steiger 2003]
- 1-hydroxy-3,4-didehydrolycopene + H2O -> ? (conversion rate 20%); Rubrivivax gelatinosus [Steiger 2003]
- 1-hydroxylycopene + H2O -> 1,1'-dihydroxylycopene; Rubrivivax gelatinosus, Deinococcus radiodurans, Deinococcus geothermalis, Deinococcus radiodurans R1 / ATCC 13939 / DSM 20539, Deinococcus geothermalis DSM 11300, Gemmatimonas aurantiaca [Steiger 2003, Sun 2009, Takaichi 2010]
- 1-hydroxyneurosporene + H2O -> 1,1'-dihydroxyneurosporene; Rubrivivax gelatinosus, Deinococcus radiodurans, Deinococcus geothermalis, Deinococcus radiodurans R1 / ATCC 13939 / DSM 20539, Deinococcus geothermalis DSM 11300 [Steiger 2003, Sun 2009]
- demethylspheroidene + H2O -> ? (conversion rate 14%); Rubrivivax gelatinosus [Steiger 2003]
- gamma-carotene + H2O -> 1'-hydroxy-gamma-carotene; Deinococcus radiodurans, Deinococcus geothermalis, Deinococcus radiodurans R1 / ATCC 13939 / DSM 20539, Deinococcus geothermalis DSM 11300 [Sun 2009]
- geranylgeraniol + H2O -> ? (product: conversion rate about 5%); Rubrivivax gelatinosus, Thiocapsa roseopersicina [Hiseni 2011]
- lycopene + H2O -> 1,1'-dihydroxylycopene (product: conversion rate about 30%); Rubrivivax gelatinosus, Thiocapsa roseopersicina [Hiseni 2011]
- lycopene + H2O -> 1-hydroxylycopene; Deinococcus radiodurans, Deinococcus geothermalis, Deinococcus radiodurans R1 / ATCC 13939 / DSM 20539, Deinococcus geothermalis DSM 11300, Gemmatimonas aurantiaca [Sun 2009, Takaichi 2010]
- lycopene + H2O -> 1-hydroxylycopene (conversion rate 28%, final product); Rhodobacter capsulatus [Steiger 2003]
- lycopene + H2O -> 1-hydroxylycopene (conversion rate 66%); Rubrivivax gelatinosus [Steiger 2003]
- lycopene + H2O -> 1-hydroxylycopene (product: conversion rate about 30%); Rubrivivax gelatinosus, Thiocapsa roseopersicina [Hiseni 2011]
- neurosporene + H2O -> 1-hydroxyneurosporene; Deinococcus radiodurans, Deinococcus geothermalis, Deinococcus radiodurans R1 / ATCC 13939 / DSM 20539, Deinococcus geothermalis DSM 11300 [Sun 2009]
- neurosporene + H2O -> 1-hydroxyneurosporene (conversion rate 20%, final product); Rhodobacter capsulatus [Steiger 2003]
- neurosporene + H2O -> 1-hydroxyneurosporene (conversion rate 63%); Rubrivivax gelatinosus [Steiger 2003]
- spheroidene + H2O -> ? (conversion rate 12%); Rubrivivax gelatinosus [Steiger 2003]

Cofactors:
- no cofactor required; Rubrivivax gelatinosus, Thiocapsa roseopersicina, Rhodobacter capsulatus [Hiseni 2011, Steiger 2003]

Metals and ions:
- protein samples do not contain any significant amounts of iron, zinc, cobalt, nickel, or molybdenum; Rubrivivax gelatinosus, Thiocapsa roseopersicina [Hiseni 2011]

KM:
- 0.0078 mM for spheroidene (pH 7.8, 28°C); Rubrivivax gelatinosus [Steiger 2003]
- 0.0095 mM for lycopene (pH 8.0, 28°C); Thiocapsa roseopersicina [Hiseni 2011]
- 0.0221 mM for lycopene (pH 7.8, 28°C); Rhodobacter capsulatus [Steiger 2003]
- 0.024 mM for lycopene (pH 8.0, 28°C); Rubrivivax gelatinosus [Hiseni 2011]
- 0.0245 mM for Neurosporene (pH 7.8, 28°C); Rhodobacter capsulatus [Steiger 2003]
- 0.0269 mM for lycopene (pH 7.8, 28°C); Rubrivivax gelatinosus [Steiger 2003]
- 0.0368 mM for 1-hydroxyneurosporene (pH 7.8, 28°C); Rubrivivax gelatinosus [Steiger 2003]
- 0.0385 mM for Neurosporene (pH 7.8, 28°C); Rubrivivax gelatinosus [Steiger 2003]

kcat/KM:
- 0.16 mM-1 s-1 for lycopene (pH 8.0, 28°C); Rubrivivax gelatinosus [Hiseni 2011]
- 0.19 mM-1 s-1 for lycopene (pH 8.0, 28°C); Thiocapsa roseopersicina [Hiseni 2011]

Function:
- evolution (the enzyme belongs to the PF07143 family); Rubrivivax gelatinosus, Thiocapsa roseopersicina [Hiseni 2016]
- physiological function (biosynthetic pathway for the carotenoids and the corresponding genes and enzymes involves geranylgeranyl pyrophosphate synthase CrtE, phytoene synthase CrtB and phytoene desaturase CrtI for lycopene synthesis, and of carotenoid 1,2-hydratase CruF and carotenoid 2-O-rhamnosyltransferase CruG for oscillol 2,29-dirhamnoside synthesis); Gemmatimonas aurantiaca [Takaichi 2010]
- physiological function (disruption of CruF gene leads to a pink strain, in which both hydration at C-1',2', and the desaturation at C-3',4' are blocked); Deinococcus radiodurans [Sun 2009]

Variants:
- expression levels of wild-type and mutant enzymes from Escherichia coli strain BL21(DE3), overview. While the removal of the N-terminus result in an increased expression level, all point mutations negatively influences the expression of the protein. The N-terminally trubcated mutant also shows increased activity compared to the wild-type enzyme; Thiocapsa roseopersicina [Hiseni 2016]
- expression levels of wild-type and mutant enzymes from Escherichia coli strain BL21(DE3), overview. While the removal of the N-terminus result in an increased expression level, all point mutations negatively influences the expression of the protein. The N-terminally truncated mutant also shows increased activity compared to the wild-type enzyme; Rubrivivax gelatinosus [Hiseni 2016]
- D266A (site-directed mutagenesis, inactive mutant); Thiocapsa roseopersicina [Hiseni 2016]
- D268A (site-directed mutagenesis, inactive mutant); Rubrivivax gelatinosus [Hiseni 2016]
- H237A (site-directed mutagenesis, inactive mutant); Thiocapsa roseopersicina [Hiseni 2016]
- H239A (site-directed mutagenesis, inactive mutant); Rubrivivax gelatinosus [Hiseni 2016]
- H262A (site-directed mutagenesis, the mutant shows highly increased activity compared to the wild-type enzyme); Thiocapsa roseopersicina [Hiseni 2016]
- H264A (site-directed mutagenesis, the mutant shows slightly reduced activity compared to the wild-type enzyme); Rubrivivax gelatinosus [Hiseni 2016]
- S58Q (site-directed mutagenesis, the mutant shows increased activity compared to the wild-type enzyme); Thiocapsa roseopersicina [Hiseni 2016]
- S58V (site-directed mutagenesis, the mutant shows increased activity compared to the wild-type enzyme); Thiocapsa roseopersicina [Hiseni 2016]
- W239A (site-directed mutagenesis, inactive mutant); Thiocapsa roseopersicina [Hiseni 2016]
- W241A (site-directed mutagenesis, inactive mutant); Rubrivivax gelatinosus [Hiseni 2016]
- Y266A (site-directed mutagenesis, inactive mutant); Rubrivivax gelatinosus [Hiseni 2016]

Subunits:
- x * 38000, SDS-PAGE; Thiocapsa roseopersicina [Hiseni 2011]
- x * 40000, SDS-PAGE; Rubrivivax gelatinosus [Hiseni 2011]
- x * 44000, SDS-PAGE; Rubrivivax gelatinosus, Rhodobacter capsulatus [Steiger 2003]
- x * 44000, recombinant His-tagged enzyme, SDS-PAGE; Rubrivivax gelatinosus, Thiocapsa roseopersicina [Hiseni 2016]

Molecular weight:
- 38000 Da (x * 38000, SDS-PAGE); Thiocapsa roseopersicina [Hiseni 2011]
- 40000 Da (x * 40000, SDS-PAGE); Rubrivivax gelatinosus [Hiseni 2011]
- 44000 Da (x * 44000, SDS-PAGE); Rubrivivax gelatinosus, Rhodobacter capsulatus [Steiger 2003]

pH optimum:
- 7-8; Rubrivivax gelatinosus [Hiseni 2011]
- 8; Thiocapsa roseopersicina [Hiseni 2011]
- 8 (assay at); Rubrivivax gelatinosus, Thiocapsa roseopersicina [Hiseni 2016]

pH range:
- 5 (no activity below); Rubrivivax gelatinosus, Thiocapsa roseopersicina [Hiseni 2011]
- 7 (50% residual activity); Thiocapsa roseopersicina [Hiseni 2011]
- 9 (about 50% residual activity); Rubrivivax gelatinosus, Thiocapsa roseopersicina [Hiseni 2011]

Temperature optimum:
- 25 °C (assay at); Rubrivivax gelatinosus, Thiocapsa roseopersicina [Hiseni 2016]
- 30 °C; Rubrivivax gelatinosus, Thiocapsa roseopersicina [Hiseni 2011]

Temperature range:
- 25-35 °C; Rubrivivax gelatinosus, Thiocapsa roseopersicina [Hiseni 2011]

Thermal stability:
- 45 °C (30 min, about 50-60% residual activity); Rubrivivax gelatinosus, Thiocapsa roseopersicina [Hiseni 2011]
- 5 °C (maximum stability); Rubrivivax gelatinosus, Thiocapsa roseopersicina [Hiseni 2011]
- 50 °C (30 min, 30% residual activity); Thiocapsa roseopersicina [Hiseni 2011]
- 50 °C (30 min, 5% resiudal activity); Rubrivivax gelatinosus [Hiseni 2011]

Cloning:
- expression in Escherichia coli; Rubrivivax gelatinosus, Thiocapsa roseopersicina, Rhodobacter capsulatus [Hiseni 2011, Steiger 2003]
- gene crtC, sequence comparisons and rooted phylogenetic tree, recombinant expression of His-tagged wild-type and mutant enzymes in Escherichia coli TOP10 cells and strain BL21(DE3). While the removal of the N-terminus result in an increased expression level, all point mutations negatively influences the expression of the protein; Rubrivivax gelatinosus, Thiocapsa roseopersicina [Hiseni 2016]

Purification:
- recombinant His-tagged wild-type and mutant enzymes from Escherichia coli strain BL21(DE3) by nickel affinity chromatography; Rubrivivax gelatinosus, Thiocapsa roseopersicina [Hiseni 2016]
- recombinant protein; Rubrivivax gelatinosus, Rhodobacter capsulatus [Steiger 2003]

Names used:
- acyclic carotene 1,2-hydratase; Rhodoplanes serenus, Rhodoplanes elegans, Rhodoplanes pokkaliisoli [Takaichi 2012]
- CrtC; Rubrivivax gelatinosus, Thiocapsa roseopersicina, Rhodoplanes serenus, Rhodoplanes elegans, Rhodoplanes pokkaliisoli [Hiseni 2011, Takaichi 2012, Hiseni 2016]
- CruF; Deinococcus radiodurans, Deinococcus geothermalis, Gemmatimonas aurantiaca [Sun 2009, Takaichi 2010]
- RgCrtC; Rubrivivax gelatinosus [Hiseni 2016]
- TrCrtC; Thiocapsa roseopersicina [Hiseni 2016]

References:
[Hiseni 2011] Hiseni, A.; Arends, I.W.; Otten, L.G. Biochemical characterization of the carotenoid 1,2-hydratases (CrtC) from Rubrivivax gelatinosus and Thiocapsa roseopersicina (2011), Appl. Microbiol. Biotechnol., 91, 1029-1036.
[Steiger 2003] Steiger, S.; Mazet, A.; Sandmann, G. Heterologous expression, purification, and enzymatic characterization of the acyclic carotenoid 1,2-hydratase from Rubrivivax gelatinosus (2003), Arch. Biochem. Biophys., 414, 51-58.
[Sun 2009] Sun, Z.; Shen, S.; Wang, C.; Wang, H.; Hu, Y.; Jiao, J.; Ma, T.; Tian, B.; Hua, Y. A novel carotenoid 1,2-hydratase (CruF) from two species of the non-photosynthetic bacterium Deinococcus (2009), Microbiology, 155, 2775-2783.
[Takaichi 2010] Takaichi, S.; Maoka, T.; Takasaki, K.; Hanada, S. Carotenoids of Gemmatimonas aurantiaca (Gemmatimonadetes): identification of a novel carotenoid, deoxyoscillol 2-rhamnoside, and proposed biosynthetic pathway of oscillol 2,2-dirhamnoside (2010), Microbiology, 156, 757-763.
[Takaichi 2012] Takaichi, S.; Sasikala, C.h.; Ramana, C.h.V.; Okamura, K.; Hiraishi, A. Carotenoids in Rhodoplanes species: variation of compositions and substrate specificity of predicted carotenogenesis enzymes (2012), Curr. Microbiol., 65, 150-155.
[Hiseni 2016] Hiseni, A.; Otten, L.; Arends, I. Identification of catalytically important residues of the carotenoid 1,2-hydratases from Rubrivivax gelatinosus and Thiocapsa roseopersicina (2016), Appl. Microbiol. Biotechnol., 100, 1275-1284 .